MNXR102286: Cytochrome P450 3A5

Reaction: H(+) + aflatoxin B1 + O2 + NADPH = NADP(+) + aflatoxin B1 exo-8,9-epoxide + H2O
Mass and charge balanced.
Compounds:
- H(+) (MNXM1; mnx:PROTON), H, charge 1, SMILES [H+]
- aflatoxin B1 (MNXM735258; chebi:2504), C17H12O6, charge 0, SMILES COC1=C2C3=C(C(=O)CC3)C(=O)OC2=C2C(=C1)O[C@H]1OC=C[C@@H]21
- O2 (MNXM735438; chebi:15379), O2, charge 0, SMILES O=O
- NADPH (MNXM738702; chebi:57783), C21H26N7O17P3, charge -4, SMILES NC(=O)C1=CN([C@@H]2O[C@H](COP(=O)([O-])OP(=O)([O-])OC[C@H]3O[C@@H](N4C=NC5=C4N=CN=C5N)[C@H](OP(=O)([O-])[O-])[C@@H]3O)[C@@H](O)[C@H]2O)C=CC1
- NADP(+) (MNXM5; chebi:58349), C21H25N7O17P3, charge -3, SMILES NC(=O)C1=CC=C[N+]([C@@H]2O[C@H](COP(=O)([O-])OP(=O)([O-])OC[C@H]3O[C@@H](N4C=NC5=C4N=CN=C5N)[C@H](OP(=O)([O-])[O-])[C@@H]3O)[C@@H](O)[C@H]2O)=C1
- aflatoxin B1 exo-8,9-epoxide (MNXM8257; chebi:30725), C17H12O7, charge 0, SMILES COC1=C2C3=C(C(=O)CC3)C(=O)OC2=C2C(=C1)O[C@H]1O[C@@H]3O[C@@H]3[C@@H]21
- H2O (WATER; mnx:WATER), H2O, charge 0, SMILES [H]O[H]
EC numbers: 1.14.14.-; 1.14.14.1 (unspecific monooxygenase)

The same reaction in each source database:
- BiGG P4503A5 (Cytochrome P450 3A5): H2O H2O + Nicotinamide adenine dinucleotide phosphate + 8,9 epxoy aflatoxin B1 = H+ + Nicotinamide adenine dinucleotide phosphate - reduced + O2 O2 + Aflatoxin c
- KEGG R09408: Aflatoxin B1 + Oxygen + NADPH + H+ <=> Aflatoxin B1-exo-8,9-epoxide + H2O + NADP+
- SABIO-RK 13992: H+ + NADPH + O2 + Aflatoxin B1 = H2O + NADP+ + exo-Aflatoxin B1-8,9-epoxide
- SABIO-RK 14153: H+ + NADPH + O2 + Aflatoxin B1 = H2O + NADP+ + Aflatoxin B1-8,9-epoxide
- ModelSEED rxn16245 (R09408): NADPH + O2 + H+ + Aflatoxin B1 = H2O + NADP + Aflatoxin B1-exo-8,9-epoxide
- VMH P4503A5: O2 + h + Nicotinamide adenine dinucleotide phosphate - reduced + aflatoxin B1 => Water + Nicotinamide adenine dinucleotide phosphate + aflatoxin B1 exo-8,9-epoxide
